Betaine Biosynthesis (MetaCyc pathway class)

ModelSEED biochemistry holds 11 reactions in this class.

Broader classes: Amine and Polyamine Biosynthesis

Pathways whose reactions all fall in this class (7):
- β-alanine betaine biosynthesis (3 reactions)
- choline degradation I (2 reactions)
- glycine betaine biosynthesis I (Gram-negative bacteria) (2 reactions)
- glycine betaine biosynthesis II (Gram-positive bacteria) (2 reactions)
- glycine betaine biosynthesis III (plants) (3 reactions)
- glycine betaine biosynthesis IV (from glycine) (3 reactions)
- glycine betaine biosynthesis V (from glycine) (3 reactions)